Flurbiprofen
organism not stated, Comparative Toxicogenomics Database, MeSH D005480

Flurbiprofen analog results in decreased expression of protein:
- APP (PMID 16455248)

Interactions in context:
- Flurbiprofen inhibits the reaction [SNCA protein binds to SNCA protein] (PMID 18164319)
